Prokr2
Organism: Rattus norvegicus
Protein name: Prokineticin receptor 2

Ligands in cell-cell communication lists:
Prok1 (Prokineticin-1): listed by ConnectomeDB2025; PMID 12054613, 15772293
Prok2 (Prokineticin-2): listed by ConnectomeDB2025; PMID 12024206, 12054613, 15772293